GOLPH3 (Homo sapiens): relations recorded in Comparative Toxicogenomics Database
This database curates links between chemicals and genes. Its gene-to-gene pairs are inferred by rule, often only because both genes are linked to the same chemical, so the cited papers may not show a direct effect.

GOLPH3 has its state changed by ABCC1 [PMID 12018890, 23052202, 26598702]; AQP9 [PMID 15336539, 16968895, 19100828, 23563754, 25953102, 26598702]; CSF3 [PMID 22940758, 26598702]; OGA; SLC2A1 [PMID 17064664, 26598702].
GOLPH3 is affected by Arsenic [PMID 25304211]; Arsenic Trioxide [PMID 26598702]; FR900359 [PMID 37730182]; acrolein [PMID 32699268]; alpha-pinene [PMID 32699268]; aristolochic acid A [PMID 33212167]; benzo[a]pyrene [PMID 27901495]; benzo[a]pyrene diol epoxide I [PMID 19150397]; bisphenol A [PMID 34186270]; bisphenol F [PMID 34186270]; butanal [PMID 26079696]; cobalt dichloride [PMID 19320972]; copper(II) sulfate [PMID 19549813]; cyclosporin A [PMID 25562108]; doxorubicin [PMID 29803840]; enzyme inhibitor [PMID 23301498]; ivermectin [PMID 32959892]; ozone [PMID 32699268]; paracetamol [PMID 21420995, 33387578]; perfluorooctanoic acid [PMID 26879310]; sodium arsenite [PMID 30528433]; volatile organic compound [PMID 32699268].